Organism: Chlorobium phaeobacteroides BS1
Source: RegPrecise 3
Regulator type: RNA regulatory element
Size: 2 genes in 1 operons
Method: comparative genomics reconstruction; positions are relative to the first gene's start codon

Regulated operons:
Operon metK-achY
  Element: GGCATCCCCATTACC... at -180 (score 64.2)
  metK (Cphamn1_1640): S-adenosylmethionine synthetase (EC 2.5.1.6)
  achY (Cphamn1_1641): Adenosylhomocysteinase (EC 3.3.1.1)

Regulon: SAM-Chlorobi regulon
Biological process: Methionine metabolism
Regulator family: RF01724
Regulog: SAM-Chlorobi - Chlorobiales
